Reaction: Very-long-chain (3R)-3-hydroxyacyl-CoA + NADP(+) = NADPH + a very-long-chain 3-oxoacyl-CoA
Not balanced or not checked.
Compounds:
- Very-long-chain (3R)-3-hydroxyacyl-CoA (MNXM163603; keggC:C20878), C26H43N7O18P3S*, charge 0, SMILES [*]CC[C@@H](O)CC(=O)SCCNC(=O)CCNC(=O)[C@H](O)C(C)(C)COP(=O)(O)OP(=O)(O)OC[C@H]1O[C@@H](N2C=NC3=C2N=CN=C3N)[C@H](O)[C@@H]1OP(=O)(O)O
- NADP(+) (MNXM5; chebi:58349), C21H25N7O17P3, charge -3, SMILES NC(=O)C1=CC=C[N+]([C@@H]2O[C@H](COP(=O)([O-])OP(=O)([O-])OC[C@H]3O[C@@H](N4C=NC5=C4N=CN=C5N)[C@H](OP(=O)([O-])[O-])[C@@H]3O)[C@@H](O)[C@H]2O)=C1
- NADPH (MNXM738702; chebi:57783), C21H26N7O17P3, charge -4, SMILES NC(=O)C1=CN([C@@H]2O[C@H](COP(=O)([O-])OP(=O)([O-])OC[C@H]3O[C@@H](N4C=NC5=C4N=CN=C5N)[C@H](OP(=O)([O-])[O-])[C@@H]3O)[C@@H](O)[C@H]2O)C=CC1
- a very-long-chain 3-oxoacyl-CoA (MNXM97441; metacycM:Very-Long-Chain-oxoacyl-CoAs), C44H73N7O18P3S*, charge -4, SMILES [*]CCCCCCCCCCCCCCCCCCCCC(=O)CC(=O)SCCNC(=O)CCNC(=O)[C@H](O)C(C)(C)COP(=O)([O-])OP(=O)([O-])OC[C@H]1O[C@@H](N2C=NC3=C2N=CN=C3N)[C@H](O)[C@@H]1OP(=O)([O-])[O-]

The same reaction in each source database:
- MetaCyc: a very-long-chain (3R)-3-hydroxyacyl-CoA + NADP+ <= a very-long-chain 3-oxoacyl-CoA + NADPH + H+
- ModelSEED: NADP + Very-Long-Chain-3-Hydroxyacyl-CoAs = NADPH + H+ + Very-Long-Chain-oxoacyl-CoAs

Names: (R)-3-hydroxyacyl-CoA:NADP+ oxidoreductase; RXN-7698.c; long-chain 3-ketoacyl-CoA reductase; very-long-chain 3-oxoacyl-CoA reductase; RXN-7698.v
EC numbers: 1.1.1.-; 1.1.1.330 (very-long-chain 3-oxoacyl-CoA reductase)
Source identifiers: MetaCyc RXN-7698, ModelSEED rxn24388, ModelSEED rxn24389
MetaNetX MNXR122004
